Reaction: H(+) + nicotinamide + a [dinitrogen reductase]-Nomega-alpha-( ADP-D-ribosyl)-L-arginine = [cytochrome c]-L-arginine + NAD(+)
Mass and charge balanced.
Compounds:
- H(+) (MNXM1; mnx:PROTON), H, charge 1, SMILES [H+]
- nicotinamide (MNXM216; chebi:17154), C6H6N2O, charge 0, SMILES NC(=O)C1=CC=CN=C1
- a [dinitrogen reductase]-Nomega-alpha-( ADP-D-ribosyl)-L-arginine (MNXM737186; metacycM:ADP-D-ribosyl-nitrogen-reductases), C21H32N9O14P2*2, charge -1, SMILES [*]N[C@@H](CCCNC(=[NH2+])NC[C@H]1O[C@H](OP(=O)([O-])OP(=O)([O-])OC[C@H]2O[C@@H](N3C=NC4=C(N)N=CN=C43)[C@H](O)[C@@H]2O)[C@@H](O)[C@H]1O)C([*])=O
- [cytochrome c]-L-arginine (MNXM7233; metacycM:Cytochrome-c-arginines), C6H13N4O*2, charge 1, SMILES [*]N[C@@H](CCCNC(N)=[NH2+])C([*])=O
- NAD(+) (MNXM8; chebi:57540), C21H26N7O14P2, charge -1, SMILES NC(=O)C1=CC=C[N+]([C@@H]2O[C@H](COP(=O)([O-])OP(=O)([O-])OC[C@H]3O[C@@H](N4C=NC5=C4N=CN=C5N)[C@H](O)[C@@H]3O)[C@@H](O)[C@H]2O)=C1

The same reaction in each source database:
- ModelSEED: NAD + Cytochrome-c-arginines = H+ + Nicotinamide + ADP-D-ribosyl-nitrogen-reductases

Names: NAD(+)--dinitrogen-reductase ADP-D-ribosyltransferase
EC numbers: 2.4.2.37 (NAD(+)--dinitrogen-reductase ADP-D-ribosyltransferase)
Source identifiers: ModelSEED rxn42259
MetaNetX MNXR184510
